Text mining of the figure suggests these Homo sapiens genes: PPOX, PPL, NANS

Caption: SQS reaction and 2C-methyl-d-erythritol-4-phosphate pathway. (A) Scheme of SQS reaction steps. (B) MEP pathway in B. subtilis. Dxs, 1-deoxy-d-xylulose-5-phosphate synthase; IspC, 1-deoxy-d-xylulose-5-phosphate reductoisomerase; IspD, 4-pyrophosphocytidyl-2-C-methyl-d-erythritol synthase; IspE, 4-pyrophosphocytidyl-2-C-methyl-d-erythritol kinase; IspF, 2C-methyl-d-erythritol 2,4-cyclopyrophosphate synthase; IspG, 1-hydroxy-2-methyl-2-(E)-butenyl 4-pyrophosphate synthase; IspH, 1-hydroxy-2-methyl-butenyl 4-pyrophosphate reductase; Idi, IPP isomerase; and IspA, FPP synthase; metabolite abbreviations: G3P, glyceraldehyde-3-phosphate; DXP, 1-deoxy-d-xylulose 5-phosphate; MEP, 2-C-methyl-d-erythritol 4-phosphate; CDP-ME, 4-(cytidine 5′-pyrophospho)-2-C-methyl-d-erythritol; CDP-MEP, 2-phospho-4-(cytidine 5′-pyrophospho)-2-C-methyl-d-erythritol; MEcPP, 2-C-methyl-d-erythritol 2,4-cyclopyrophosphate; HMBPP; 1-hydroxy-2-methyl-2-butenyl 4-pyrophosphate; IPP, isopentenyl pyrophosphate; DMAPP, dimethylallyl pyrophosphate; GPP, geranyl pyrophosphate; FPP, farnesyl pyrophosphate; and PSPP: presqualene pyrophosphate.
Paper: Production of Squalene in Bacillus subtilis by Squalene Synthase Screening and Metabolic Engineering. Yafeng Song, et al. J Agric Food Chem. 2020 Apr 15;68(15):4447-4455. PMC7168599, F1
Pathway figure: SQS reaction and 2C-methyl-d-erythritol-4-phosphate pathway
